Arginine degradation
Saccharomyces cerevisiae pathway, WikiPathways WP54
Classified as: classic metabolic pathway; arginine degradation pathway

Under conditions where optimal sources of nitrogen are unavailable, S. cerevisiae is able to utilize arginine as its sole nitrogen source. Arginine catabolism occurs in the cytosol with the hydrolysis of arginine to proline, releasing three nitrogen atoms that can be used by the cell. In the absence of oxygen, the proline ring is unable to be further degraded. The utilization of arginine as a nitrogen source is repressed if better nitrogen compounds such as ammonia, asparagine or glutamine are present. This is known as nitrogen catabolite repression (NCR). The CAR1 gene is subject to the effect of this repression which is mediated by the negative regulator Ure2p. In the presence of arginine and the absence of a preferred nitrogen source, NCR is released by the GATA transcriptional activators Gln3p and Gat1p. Unrelated to NCR, the presence of arginine also induces CAR1 and CAR2 expression by the regulators Arg80p, Arg81p and Mcm1p. The CAR genes are also activated by the globally acting transcription factors Rap1p and Abf1p. Conversely, CAR1 and CAR2 expression is repressed by the Ume6p-Sin2p-Rpd3p complex. Additionally, CAR2 expression is induced by the two positive regulators Dal81p and Dal82p as well as allophanate, a degradation product of urea.

Description from YeastPathways.

Interactions:
- L-arginine + H₂O is converted to L-ornithine + urea (catalysed by CAR1)
- L-ornithine + 2-oxoglutarate is converted to N-acetylglutamate semialdehyde + L-glutamate (catalysed by CAR2)
- N-acetylglutamate semialdehyde is converted to L-delta-1 pyrroline-5-carboxylate + H₂O
- L-delta-1 pyrroline-5-carboxylate + NADPH is converted to L-proline + NADP (catalysed by PRO3)
- L-proline leads to [Proline degradation]

Genes and proteins (3): CAR2, PRO3, CAR1

Metabolites: L-arginine (CAS 74-79-3), L-glutamate (CAS 56-86-0), urea (CAS 57-13-6), L-ornithine (CAS 70-26-8), H₂O (HMDB02111), NADPH (CAS 53-57-6), L-proline (CAS 147-85-3), 2-oxoglutarate (CHEBI:16810), NADP (HMDB00217), N-acetylglutamate semialdehyde (ChEBI 58066), L-delta-1 pyrroline-5-carboxylate (ChEBI 17388)

Linked pathways: Proline degradation
References:
- Coffman JA et al. (1996) Gat1p, a GATA family protein whose production is sensitive to nitrogen catabolite repression, participates in transcriptional activation of nitrogen-catabolic genes in Saccharomyces cerevisiae. Mol Cell Biol. PMID 8622686
- Smart WC et al. (1996) Combinatorial regulation of the Saccharomyces cerevisiae CAR1 (arginase) promoter in response to multiple environmental signals. Mol Cell Biol. PMID 8816501
- Stanbrough M et al. (1995) Role of the GATA factors Gln3p and Nil1p of Saccharomyces cerevisiae in the expression of nitrogen-regulated genes. Proc Natl Acad Sci U S A. PMID 7568152
- Dubois E et al. (1997) Integration of the multiple controls regulating the expression of the arginase gene CAR1 of Saccharomyces cerevisiae in response to differentnitrogen signals: role of Gln3p, ArgRp-Mcm1p, and Ume6p. Mol Gen Genet. PMID 9065690
- Brandriss MC et al. (1992) Proline biosynthesis in Saccharomyces cerevisiae: analysis of the PRO3 gene, which encodes delta 1-pyrroline-5-carboxylate reductase. J Bacteriol. PMID 1592829
- Park HD et al. (1999) Synergistic operation of the CAR2 (Ornithine transaminase) promoter elements in Saccharomyces cerevisiae. J Bacteriol. PMID 10559172
- L-arginine degradation VI (arginase 2 pathway) . URL https://pathway.yeastgenome.org/YEAST/NEW-IMAGE?type=PATHWAY&object=ARG-PRO-PWY
- Dubois E et al. (2000) Inositol polyphosphate kinase activity of Arg82/ArgRIII is not required for the regulation of the arginine metabolism in yeast. FEBS Lett. PMID 11119723
- Saxena D et al. (2003) Rapamycin treatment results in GATA factor-independent hyperphosphorylation of the proline utilization pathway activator in Saccharomyces cerevisiae. Eukaryot Cell. PMID 12796300
- Messenguy F et al. (2000) In Saccharomyces cerevisiae, expression of arginine catabolic genes CAR1 and CAR2 in response to exogenous nitrogen availability is mediated by the Ume6 (CargRI)-Sin3 (CargRII)-Rpd3 (CargRIII) complex. J Bacteriol. PMID 10809695
- Martin O et al. (2003) Improved anaerobic use of arginine by Saccharomyces cerevisiae. Appl Environ Microbiol. PMID 12620851
- MIDDELHOVEN WJ (1964) THE PATHWAY OF ARGININE BREAKDOWN IN SACCHAROMYCES CEREVISIAE. Biochim Biophys Acta. PMID 14263163
- ter Schure EG et al. (2000) The role of ammonia metabolism in nitrogen catabolite repression in Saccharomyces cerevisiae. FEMS Microbiol Rev. PMID 10640599
- Tomenchok DM et al. (1987) Gene-enzyme relationships in the proline biosynthetic pathway of Saccharomyces cerevisiae. J Bacteriol. PMID 2824433
- Xu S et al. (1995) Roles of URE2 and GLN3 in the proline utilization pathway in Saccharomyces cerevisiae. Mol Cell Biol. PMID 7891726